Organism: Arabidopsis thaliana

Receptors in cell-cell communication lists:
1. BRL2 (Serine/threonine-protein kinase BRI1-like 2): listed by PlantPhoneDB; from IntAct; from BIOGRID

Ligand: AT3G14220